One subsystem of iECIAI39_1322, a genome-scale metabolic model of Escherichia coli IAI39: 12 reactions and 13 genes.

1. Glucose 6-phosphate dehydrogenase, EC 1.1.1.363, 1.1.1.49
   D-Glucose 6-phosphate + NADP+ <=> 6-phospho-D-glucono-1,5-lactone + H+ + NADPH  (cytosol)
   Genes: zwf

2. 6-phosphogluconolactonase, EC 3.1.1.31
   6-phospho-D-glucono-1,5-lactone + H2O => 6-Phospho-D-gluconate + H+  (cytosol)
   Genes: pgl

3. Phosphogluconate dehydrogenase, EC 1.1.1.44, 1.1.1.351
   6-Phospho-D-gluconate + NADP+ => CO2 + NADPH + D-Ribulose 5-phosphate  (cytosol)
   Genes: gnd

4. Ribulose 5-phosphate 3-epimerase, EC 5.1.3.1
   D-Ribulose 5-phosphate <=> D-Xylulose 5-phosphate  (cytosol)
   Genes: rpe

5. Transketolase, EC 2.2.1.1
   Alpha-D-Ribose 5-phosphate + D-Xylulose 5-phosphate <=> Glyceraldehyde 3-phosphate + Sedoheptulose 7-phosphate  (cytosol)
   Genes: tktB

6. Transaldolase, EC 2.2.1.2
   Glyceraldehyde 3-phosphate + Sedoheptulose 7-phosphate <=> D-Erythrose 4-phosphate + D-Fructose 6-phosphate  (cytosol)
   Genes: talA or talB

7. Sedoheptulose 1,7-bisphosphate D-glyceraldehyde-3-phosphate-lyase, EC 4.1.2.13
   Sedoheptulose 1,7-bisphosphate <=> Dihydroxyacetone phosphate + D-Erythrose 4-phosphate  (cytosol)
   Genes: fbaA

8. Transketolase, EC 2.2.1.1
   D-Erythrose 4-phosphate + D-Xylulose 5-phosphate <=> D-Fructose 6-phosphate + Glyceraldehyde 3-phosphate  (cytosol)
   Genes: tktB

9. Phosphofructokinase (s7p), EC 2.7.1.11
   ATP + Sedoheptulose 7-phosphate => ADP + H+ + Sedoheptulose 1,7-bisphosphate  (cytosol)
   Genes: pfkA

10. Ribose-5-phosphate isomerase, EC 5.3.1.6
   Alpha-D-Ribose 5-phosphate <=> D-Ribulose 5-phosphate  (cytosol)
   Genes: rpiA or rpiB

11. 6-phosphogluconate dehydratase, EC 4.2.1.12
   6-Phospho-D-gluconate => 2-Dehydro-3-deoxy-D-gluconate 6-phosphate + H2O  (cytosol)
   Genes: edd

12. 2-dehydro-3-deoxy-phosphogluconate aldolase, EC 4.1.2.14, 4.1.2.55
   2-Dehydro-3-deoxy-D-gluconate 6-phosphate => Glyceraldehyde 3-phosphate + Pyruvate  (cytosol)
   Genes: eda

Genes: fbaA, zwf, gnd, eda, edd, pfkA, pgl, rpe, rpiA, rpiB, talA, talB, tktB

Subsystem: Pentose Phosphate Pathway